cladosporiumin I, cladosporiumin J biosynthetic gene cluster from Cladosporium sp. SW67 (MIBiG BGC0002375)

Organism: Cladosporium sp. SW67 (NCBI taxon 2259629)
Biosynthetic class: PKS; NRPS, Type I; ribosomal, RiPP
Locus: QNVK01000015.1, positions 103096-156063. Evidence linking the locus to the compound: Gene expression correlated with compound production
Annotation: completeness unknown, quality questionable, entry retired (Missing gene annotations).

Compounds
- cladosporiumin I: SMILES CC(C)[C@H]1NC(=O)/C(=C2/C=CC[C@H](C)O2)C1=O; database ids npatlas:NPA030822
- cladosporiumin J: SMILES CC(C)=C1NC(=O)C2=C1O[C@H](CC(C)O)CC2=O; database ids npatlas:NPA030823

Assembly line
Module Unk01 on unknown (NRPS type1): adenylation selecting valine [Structure-based inference [doi:10.1039/C8QO01104D]]

References: doi:10.1039/C8QO01104D